Curated chemical-gene interactions, Comparative Toxicogenomics Database
Organism: Xenopus laevis

Interactions in context:
- the compound analog binds to and results in increased activity of NR1I2.L protein (PMID 12198127)

Compound: 3-hydroxybenzoic acid (MeSH C032948)
